Caption: Therapeutic cell engineering. (A) Mammalian cells can be designed to receive a user-defined output, process it, and response in a programmable, controllable and predictable way. (B) Cell types used in synthetic biology-inspired cell-based therapies and their properties. (C) Major steps in engineering a therapeutic cell including design of a sensor module, a processing platform and a response plan. The sensor module consists of various inducers (disease-related biomarkers, chemical molecules and physical cues) and a range of receptors (native receptors, chimeric receptors, ion channels and switchable proteins) that can be stimulated by the inducers. Designer cells process the input signal through an endogenous signaling pathway (e.g., the calcium pathway depicted here) or an orthogonal route to produce a biological response. The response platform can be designed for slow (e.g., transcription of desired gene) or quick (e.g., fast release of pre-formed therapeutic proteins) action
Paper: Therapeutic cell engineering: designing programmable synthetic genetic circuits in mammalian cells. Maysam Mansouri, et al. Protein Cell. 2022 Jul;13(7):476-489. PMC9226217, F1
Pathway figure: Therapeutic cell engineering: designing programmable synthetic genetic circuits in mammalian cells
